Reaction: H+ + NADPH + O2 + 3-Hydroxy-4-hydroxymethyl-2-methylpyridine-5-carboxylate <-> NADP+ + 2-(Hydroxymethyl)-3-(acetamidomethylene)succinate (SABIO-RK)